RHEA:52460: 17beta-estradiol + UDP-alpha-D-glucuronate = 17beta-estradiol 3-O-(beta-D-glucuronate) + UDP + H(+)

Left side:
- 17beta-estradiol [17β-estradiol]: CHEBI:16469; formula C18H24O2, charge 0; SMILES C[C@]12CC[C@@H]3c4ccc(O)cc4CC[C@H]3[C@@H]1CC[C@@H]2O
- UDP-alpha-D-glucuronate [UDP-α-D-glucuronate(3−)]: CHEBI:58052; formula C15H19N2O18P2, charge -3; SMILES O=C([O-])[C@H]1O[C@H](OP(=O)([O-])OP(=O)([O-])OC[C@H]2O[C@@H](n3ccc(=O)[nH]c3=O)[C@H](O)[C@@H]2O)[C@H](O)[C@@H](O)[C@@H]1O
Right side:
- 17beta-estradiol 3-O-(beta-D-glucuronate) [17β-estradiol 3-O-(β-D-glucuronide)(1−)]: CHEBI:136641; formula C24H31O8, charge -1; SMILES C[C@]12CC[C@@H]3c4ccc(O[C@@H]5O[C@H](C(=O)[O-])[C@@H](O)[C@H](O)[C@H]5O)cc4CC[C@H]3[C@@H]1CC[C@@H]2O
- UDP [UDP(3−)]: CHEBI:58223; formula C9H11N2O12P2, charge -3; SMILES O=c1ccn([C@@H]2O[C@H](COP(=O)([O-])OP(=O)([O-])[O-])[C@@H](O)[C@H]2O)c(=O)[nH]1
- H(+) [hydron]: CHEBI:15378; formula H, charge 1; SMILES [H+]
Reaction SMILES (left to right): [H][C@@]12CCC3=CC(O)=CC=C3[C@@]1([H])CC[C@]1(C)[C@@H](O)CC[C@@]21[H].O=C1C=CN([C@@H]2O[C@H](COP(=O)([O-])OP(=O)([O-])O[C@H]3O[C@H](C(=O)[O-])[C@@H](O)[C@H](O)[C@H]3O)[C@@H](O)[C@H]2O)C(=O)N1>>[H][C@@]12CCC3=C(C=CC(O[C@@H]4O[C@H](C(=O)[O-])[C@@H](O)[C@H](O)[C@H]4O)=C3)[C@@]1([H])CC[C@]1(C)[C@@H](O)CC[C@@]21[H].O=C1C=CN([C@@H]2O[C@H](COP(=O)([O-])OP(=O)([O-])[O-])[C@@H](O)[C@H]2O)C(=O)N1.[H+]
Status: approved, chemically balanced.
Gene Ontology function: GO:0015020 glucuronosyltransferase activity
Specific form of: alcohol glucuronate acceptor + UDP-alpha-D-glucuronate = a beta-D-glucuronoside + UDP + H(+) (RHEA:63692)

Enzymes curated in Swiss-Prot (13 proteins, 3 organisms):
- Homo sapiens (Human): UGT2A1, UDP-glucuronosyltransferase 2A1 (P0DTE4; physiological direction left-to-right; experimental; PMID:18719240); UGT2A2, UDP-glucuronosyltransferase 2A2 (P0DTE5; physiological direction left-to-right; experimental; PMID:18719240); UGT1A1, UDP-glucuronosyltransferase 1A1 (P22309; physiological direction left-to-right; experimental; PMID:15472229, PMID:18719240, PMID:19830808, PMID:23288867); UGT1A3, UDP-glucuronosyltransferase 1A3 (P35503; physiological direction left-to-right; experimental; PMID:15472229, PMID:18719240, PMID:23288867); UGT1A10, UDP-glucuronosyltransferase 1A10 (Q9HAW8; physiological direction left-to-right; experimental; PMID:18719240, PMID:23288867); UGT1A8, UDP-glucuronosyltransferase 1A8 (Q9HAW9; physiological direction left-to-right; experimental; PMID:15472229, PMID:18719240, PMID:23288867)
- Mus musculus (Mouse): Ugt1a1, UDP-glucuronosyltransferase 1A1 (Q63886; physiological direction left-to-right; by similarity); Ugt2a2, UDP-glucuronosyltransferase 2A2 (Q6PDD0; physiological direction left-to-right; by similarity); Ugt2a1, UDP-glucuronosyltransferase 2A1 (Q80X89; physiological direction left-to-right; by similarity)
- Rattus norvegicus (Rat): Ugt2a1, UDP-glucuronosyltransferase 2A1 (P36510; physiological direction left-to-right; by similarity); Ugt1a1, UDP-glucuronosyltransferase 1A1 (Q64550; physiological direction left-to-right; by similarity); Ugt1a8, UDP-glucuronosyltransferase 1A8 (Q64634; physiological direction left-to-right; by similarity); Ugt1a3, UDP-glucuronosyltransferase 1A3 (Q64637; physiological direction left-to-right; by similarity)

Literature: PMID:15472229, PMID:23288867, PMID:18719240
